SignalingEpithelial growth factor receptor signal transduction
Receptor Tyrosine Kinase Ubiquitination and De-Ubiquitination in Signal Transduction and Receptor Trafficking. William R. Critchley, et al. Cells. 2018 Mar;7(3):22. PMC5870354, F2

SignalingEpithelial growth factor receptor signal transduction. Stimulation of EGFR with the EGF ligand initiates a series of signaling cascades that significantly alter cellular function. EGFR activation triggers the recruitment of Grb2 and son-of-sevenless to the plasma membrane, promoting Ras-GDP to Ras-GTP transition and activation of the MAPK pathway. Separately, EGFR activation stimulates PLCγ1 activity and PIP2 hydrolysis to release diacylglycerol and IP3. EGF also mediates downstream signaling through the PI3K/Akt and JAK/STAT pathways to induce cellular changes.

Possible Homo sapiens genes, matched automatically to the figure's text: EGF, EGFR, GRB2, PLCG1, JAK1, JAK2, PDK1, STAT1, STAT3, MTOR
Possible Mus musculus genes, matched automatically to the figure's text: Egf, Egfr, ras, Grb2, Plcg1, Jak1, Jak2, Pdk1, Stat1, Stat3, Mtor
